Protoheme biosynthesis in Mycobacterium ulcerans (strain Agy99)

Class: Porphyrin-containing compound metabolism

Member: Coproporphyrin III ferrochelatase, gene cpfC (MUL_1493), UniProt A0PNU6, EC 4.99.1.9
  coproporphyrin III + Fe(2+) => Fe-coproporphyrin III + 2 H(+) [RHEA:49572]
  Location: Cytoplasm
  Function: Involved in coproporphyrin-dependent heme b biosynthesis. Catalyzes the insertion of ferrous iron into coproporphyrin III to form Fe-coproporphyrin III.
  Evidence for the pathway: by sequence model
